N-(N-(3,5-difluorophenacetyl)alanyl)phenylglycine tert-butyl ester
Cavia porcellus, Comparative Toxicogenomics Database, MeSH C419410

N-(N-(3,5-difluorophenacetyl)alanyl)phenylglycine tert-butyl ester affects the cleavage of protein:
- APP (PMID 15340006)
